TGFB signalling pathway in breast cancer cells
Roles of the HOX Proteins in Cancer Invasion and Metastasis. Ana Paço, et al. Cancers (Basel). 2021 Jan;13(1):10. PMC7792759, F3

TGFβ signalling pathway in breast cancer cells. The reception of the TGFβ signals by the TGFβ receptor type II allows the phosphorylation of the TGFβ receptor type I. Subsequently this favour the phosphorylation of SMAD2/3 proteins that can in turn interact with the protein SMAD4. This complex of proteins controls the expression of TGFβ target genes, affecting cellular processes, such as proliferation, apoptosis, metastasis, and angiogenesis. The expression of the TGFβ’s genes is regulated by HOX transcriptional factors, as HOXB7 in breast cancer. After its transcription (nucleus) and translation (cytoplasm), TGFβ ligands are exported to the ECM, where they recognize and are recognized by TGFβ receptors type II.

Text mining of the figure suggests these Homo sapiens genes: SMAD2, SMAD3, SMAD4, HOXB7
Text mining of the figure suggests these Mus musculus genes: Smad2, Smad3, Smad4, Hoxb7
